Pathway figure: Sources of the microbiota and mechanisms by which bacteria regulate tumor progression
Paper: Crosstalk between metabolic reprogramming and microbiota: implications for cancer progression and novel therapeutic opportunities. Xingchen Li, et al. Front Immunol. 2025;16(NA). PMC12129893, F2
Candidate Homo sapiens genes, from OCR of the figure and alias matching: CDH1, TLR4, CTNNB1

Caption: Overview of the sources of the microbiota and mechanisms by which bacteria regulate tumor progression. There are three potential sources of microbiota: microbiota originating from normal adjacent tissues, microbiota from mucosal organs through mucosal barriers, and microbiota which are the result of hematogenous spread. Microbiota influence tumorigenesis and treatment through DNA damage, activating the signaling pathway, influencing the anti-tumor immunity and metabolize drugs
